Compound: alpha-D-Galactosyl-(1,3)-[alpha-L-fucosyl-(1,2)]-D-galactoside
KEGG compound C04866
Also called: Glycoprotein alpha-D-galactosyl-(1,3)-[alpha-L-fucosyl-(1,2)]-D-galactose; alpha-D-Galactosyl-(1->3)-[alpha-L-fucosyl(1->2)]-D-galactosyl-R

## Properties
  Formula: C18H31O15R

## Reactions
  UDP-alpha-D-galactose + alpha-L-Fucosyl-1,2-beta-D-galactoside <=> UDP + alpha-D-Galactosyl-(1,3)-[alpha-L-fucosyl-(1,2)]-D-galactoside (R04548, EC 2.4.1.37)

## Comment
  Generic compound in reaction hierarchy

## Cross-references
  PubChem: 7421
